SLC7A8 (Homo sapiens): relations recorded in Recon X
These relations were computed from reaction records, so a cited paper may support only one of the underlying steps.

SLC7A8 catalyses a step that follows the step catalysed by ABCA1 [PMID 200, 10574970, 10734121, 10863037, 14770309, 14770310 and 1 more]; ACE2 [PMID 200, 10574970, 10969042, 11384769, 11815627, 14770309 and 2 more]; ALDH1A3 [PMID 6884990, 10734121, 10863037, 12810727, 14770310]; ALDH3A1 [PMID 6884990, 10734121, 10863037, 12810727, 14770310]; ALDH3B1 [PMID 6884990, 10734121, 10863037, 12810727, 14770310]; ALDH3B2 [PMID 6884990, 10734121, 10863037, 12810727, 14770310]; AMT [PMID 6137189, 10734121, 10863037, 14770310]; ANPEP [PMID 200, 6126478, 10574970, 10734121, 10863037, 12675513 and 2 more]; ATG9B [PMID 10734121, 10863037, 14770310, 18042542]; BAAT [PMID 10734121, 10863037, 11980911, 14770310]; BCAT1 [PMID 200, 6933702, 9165094, 10574970, 14770309, 14770310 and 1 more]; CNDP1 [PMID 4919261, 6993048, 10734121, 10863037, 12473676, 14770310 and 1 more]; CNDP2 [PMID 200, 964683, 4074331, 4919261, 6993048, 10574970 and 7 more]; CPA1 [PMID 200, 1309362, 1800960, 10574970, 14770309, 14770310 and 1 more]; CPA2 [PMID 200, 1309362, 1800960, 10574970, 14770309, 14770310 and 1 more]; CPA6 [PMID 200, 1309362, 1800960, 10574970, 14770309, 14770310 and 1 more]; CTH [PMID 10727430, 10734121, 10863037, 14770310, 15189131]; DPEP1 [PMID 200, 964683, 4074331, 10574970, 10734121, 10863037 and 3 more]; ENPP1 [PMID 3741411, 6884990, 10734121, 10863037, 10884298, 12239217 and 3 more]; GATM [PMID 8547310, 10734121, 10863037, 14770310]; GOT1 [PMID 200, 7113743, 10574970, 10734121, 10863037, 14770309 and 3 more]; HACD1 [PMID 200, 8602861, 8661012, 10395894, 10574970, 10721716 and 6 more]; HACD2 [PMID 200, 8602861, 8661012, 10395894, 10574970, 10721716 and 6 more]; LAP3 [PMID 200, 1908238, 1931152, 6126478, 10574970, 10734121 and 5 more]; NOS3 [PMID 10734121, 10863037, 14770310, 18042542].
SLC7A8 catalyses a step that follows the step catalysed by NUDT12 [PMID 3741411, 6884990, 10734121, 10863037, 10884298, 12239217 and 3 more]; OGDH [PMID 200, 3298976, 4074362, 10574970, 14770309, 14770310 and 1 more]; OGDHL [PMID 200, 3298976, 4074362, 10574970, 14770309, 14770310 and 1 more]; PEPD [PMID 2317925, 10734121, 10863037, 14580160, 14770310, 15552267 and 1 more]; SHMT1 [PMID 627563, 8505317, 8611185, 9038835, 10734121, 10863037 and 1 more]; SLC16A10 [PMID 200, 10574970, 11827462, 14624363, 14770309, 14770310 and 2 more]; SLC1A4 [PMID 200, 10574970, 10734121, 10863037, 14530974, 14770310 and 1 more]; SLC1A5 [PMID 200, 10574970, 10734121, 10863037, 14530974, 14770310 and 1 more]; SLC32A1 [PMID 10734121, 10863037, 12750892, 14770310, 15383652]; SLC36A1 [PMID 10734121, 10863037, 11390972, 11959859, 14770310]; SLC38A1 [PMID 200, 1348489, 1376926, 7534987, 8954799, 10391915 and 15 more]; SLC38A2 [PMID 200, 1348489, 7534987, 8954799, 10574970, 10734121 and 13 more]; SLC38A3 [PMID 200, 10574970, 10823827, 12845534, 18195088]; SLC38A4 [PMID 200, 1348489, 1376926, 7534987, 8954799, 10391915 and 15 more]; SLC38A5 [PMID 200, 10574970, 10734121, 10823827, 10863037, 12845534 and 2 more]; SLC3A1 [PMID 200, 10574970, 10958334, 11546643, 14770309, 14770310 and 2 more]; SLC43A1 [PMID 200, 10574970, 12930836, 14624363, 14770309, 14770310 and 2 more]; SLC43A2 [PMID 200, 10574970, 10734121, 10863037, 11827462, 12930836 and 5 more]; SLC6A14 [PMID 200, 1348489, 1376926, 7534987, 8954799, 10391915 and 17 more]; SLC6A5 [PMID 10734121, 10863037, 12719981, 14770310]; SLC7A1 [PMID 200, 1348489, 1376926, 7534987, 8954799, 10391915 and 13 more]; SLC7A10 [PMID 200, 10574970, 10734121, 10863037, 14770310, 18195088]; SLC7A2 [PMID 200, 1348489, 1376926, 7534987, 8954799, 10391915 and 13 more]; SLC7A3 [PMID 200, 1348489, 1376926, 7534987, 8954799, 10391915 and 13 more]; SLC7A5 [PMID 200, 10574970, 10734121, 10863037, 12634921, 14770309 and 3 more].
SLC7A8 catalyses a step that follows the step catalysed by SLC7A6 [PMID 200, 10574970, 10734121, 10863037, 11546643, 14770309 and 2 more]; SLC7A7 [PMID 200, 10574970, 11546643, 14770309, 14770310, 18195088]; SLC7A9 [PMID 200, 10574970, 10958334, 11546643, 14770309, 14770310 and 2 more]; TPP1 [PMID 3293467, 4778946, 6746633, 7171621, 10734121, 10863037 and 1 more]; TPSAB1 [PMID 200, 1800960, 10574970, 14770309, 14770310, 18195088]; TPSB2 [PMID 200, 1800960, 10574970, 14770309, 14770310, 18195088]; TPSD1 [PMID 200, 1800960, 10574970, 14770309, 14770310, 18195088].
SLC7A8 catalyses a step that precedes the step catalysed by ABCA1 [PMID 200, 10574970, 10734121, 10863037, 14770309, 14770310 and 1 more]; ACE2 [PMID 200, 10574970, 10969042, 11384769, 11815627, 14770309 and 2 more]; ACY3 [PMID 200, 8252036, 10574970, 10837925, 18195088]; ALDH1A3 [PMID 6884990, 10734121, 10863037, 12810727, 14770310]; ALDH3A1 [PMID 6884990, 10734121, 10863037, 12810727, 14770310]; ALDH3B1 [PMID 6884990, 10734121, 10863037, 12810727, 14770310]; ALDH3B2 [PMID 6884990, 10734121, 10863037, 12810727, 14770310]; ATG9B [PMID 200, 10574970, 10734121, 10863037, 14770310, 18042542 and 1 more]; BAAT [PMID 10734121, 10863037, 11980911, 14770310]; BCAT1 [PMID 200, 6933702, 9165094, 10574970, 14770309, 14770310 and 1 more]; CDO1 [PMID 200, 10574970, 10734121, 10863037, 14514920, 14770310 and 1 more]; CNDP1 [PMID 4919261, 6993048, 10734121, 10863037, 12473676, 14770310 and 1 more]; CNDP2 [PMID 200, 964683, 4074331, 4919261, 6993048, 10574970 and 7 more]; CPA1 [PMID 200, 1309362, 1800960, 10574970, 14770309, 14770310 and 1 more]; CPA2 [PMID 200, 1309362, 1800960, 10574970, 14770309, 14770310 and 1 more]; CPA6 [PMID 200, 1309362, 1800960, 10574970, 14770309, 14770310 and 1 more]; DPEP1 [PMID 200, 964683, 4074331, 10574970, 10734121, 10863037 and 3 more]; ENPP1 [PMID 3741411, 6884990, 10734121, 10863037, 10884298, 12239217 and 3 more]; GATM [PMID 8547310, 10734121, 10863037, 14770310]; GCLC [PMID 200, 10574970, 10734121, 10863037, 14770310, 18195088]; GCLM [PMID 200, 10574970, 10734121, 10863037, 14770310, 18195088]; GNMT [PMID 10734121, 10843803, 10863037, 11810299, 14770310]; GOT1 [PMID 200, 7113743, 10574970, 10734121, 10863037, 14770309 and 3 more]; GSS [PMID 10734121, 10863037, 14770310]; LAP3 [PMID 200, 1908238, 1931152, 10574970, 14770309, 14770310 and 1 more].
SLC7A8 catalyses a step that precedes the step catalysed by NOS3 [PMID 200, 10574970, 10734121, 10863037, 14770310, 18042542 and 1 more]; NUDT12 [PMID 3741411, 6884990, 10734121, 10863037, 10884298, 12239217 and 3 more]; OGDH [PMID 200, 3298976, 4074362, 10574970, 14770309, 14770310 and 1 more]; OGDHL [PMID 200, 3298976, 4074362, 10574970, 14770309, 14770310 and 1 more]; PAH [PMID 200, 9450897, 10574970, 10727395, 14770309, 14770310 and 1 more]; PEPD [PMID 2317925, 10734121, 10863037, 14580160, 14770310, 15552267 and 1 more]; PPCS [PMID 200, 10574970, 10734121, 10863037, 14770310, 18195088]; RPL36A [PMID 200, 10574970, 10734121, 10863037, 11923312, 12906824 and 3 more]; SDS [PMID 200, 10574970, 12361482, 18195088]; SHMT1 [PMID 8505317, 8611185, 9038835, 10734121, 10863037, 14770310]; SLC16A10 [PMID 200, 10574970, 11827462, 14624363, 14770309, 14770310 and 2 more]; SLC1A4 [PMID 200, 10574970, 10734121, 10863037, 14530974, 14770310 and 1 more]; SLC1A5 [PMID 200, 10574970, 10734121, 10863037, 14530974, 14770310 and 1 more]; SLC32A1 [PMID 10734121, 10863037, 12750892, 14770310, 15383652]; SLC36A1 [PMID 10734121, 10863037, 11390972, 11959859, 14770310]; SLC38A1 [PMID 200, 1348489, 1376926, 7534987, 8954799, 10391915 and 15 more]; SLC38A2 [PMID 200, 1348489, 7534987, 8954799, 10574970, 10734121 and 13 more]; SLC38A3 [PMID 200, 10574970, 10823827, 12845534, 18195088]; SLC38A4 [PMID 200, 1348489, 1376926, 7534987, 8954799, 10391915 and 15 more]; SLC38A5 [PMID 200, 10574970, 10734121, 10823827, 10863037, 12845534 and 2 more]; SLC3A1 [PMID 200, 10574970, 10958334, 11546643, 14770309, 14770310 and 2 more]; SLC3A2 [PMID 200, 1348489, 1376926, 7534987, 8954799, 10391915 and 16 more]; SLC43A1 [PMID 200, 10574970, 12930836, 14624363, 14770309, 14770310 and 2 more]; SLC43A2 [PMID 200, 10574970, 10734121, 10863037, 11827462, 12930836 and 5 more]; SLC6A14 [PMID 200, 1348489, 1376926, 7534987, 8954799, 10391915 and 17 more].
SLC7A8 catalyses a step that precedes the step catalysed by SLC6A5 [PMID 10734121, 10863037, 12719981, 14770310]; SLC7A1 [PMID 200, 1348489, 1376926, 7534987, 8954799, 10391915 and 13 more]; SLC7A10 [PMID 200, 10574970, 10734121, 10863037, 14770310, 18195088]; SLC7A2 [PMID 200, 1348489, 1376926, 7534987, 8954799, 10391915 and 13 more]; SLC7A3 [PMID 200, 1348489, 1376926, 7534987, 8954799, 10391915 and 13 more]; SLC7A5 [PMID 200, 10574970, 10734121, 10863037, 12634921, 14770309 and 3 more]; SLC7A6 [PMID 200, 10574970, 10734121, 10863037, 11546643, 14770309 and 2 more]; SLC7A7 [PMID 200, 10574970, 11546643, 14770309, 14770310, 18195088]; SLC7A9 [PMID 200, 10574970, 10958334, 11546643, 14770309, 14770310 and 2 more]; TPP1 [PMID 3293467, 4778946, 6746633, 7171621, 10734121, 10863037 and 1 more]; TPSAB1 [PMID 200, 1800960, 10574970, 14770309, 14770310, 18195088]; TPSB2 [PMID 200, 1800960, 10574970, 14770309, 14770310, 18195088]; TPSD1 [PMID 200, 1800960, 10574970, 14770309, 14770310, 18195088]; TYR [PMID 200, 5294951, 10574970, 18195088].
SLC7A8 controls transport of the chemical L-asparagine [PMID 200, 10574970, 18195088]; L-cysteine [PMID 200, 10574970, 10734121, 10863037, 14770310, 18195088]; L-isoleucine [PMID 200, 10574970, 18195088]; L-leucine [PMID 200, 10574970, 14770309, 14770310, 18195088]; L-phenylalanine [PMID 200, 10574970, 14770309, 14770310, 18195088]; L-threonine [PMID 200, 10574970, 18195088]; L-tyrosine [PMID 200, 10574970, 18195088]; L-valine [PMID 200, 10574970, 18195088]; glycine [PMID 10734121, 10863037, 14770310].
SLC7A8 is in a complex with SLC3A2 [PMID 11507094, 14681455, 33758168, 36310334].